Low Intensity Electromagnetic Fields Act via Voltage-Gated Calcium Channel (VGCC) Activation to Cause Very Early Onset Alzheimer’s Disease: 18 Distinct Types of Evidence
Low Intensity Electromagnetic Fields Act via Voltage-Gated Calcium Channel (VGCC) Activation to Cause Very Early Onset Alzheimer’s Disease: 18 Distinct Types of Evidence. Martin L. Pall. Curr Alzheimer Res. 2022 Apr 27;19(2):119-132. PMC9189734, F1

EMF pathways of action produced via VGCC activation.There are four pathways of action each starting from excessive intracellular calcium [Ca2+]i. They are excessive calcium signaling and excessive peroxynitrite, reactive free radicals, oxidative stress and NF-kappaB/inflammatory cytokines with these two pathways responsible for most of the pathophysiological effects. The nitric oxide signaling/Nrf2 pathway is responsible for most therapeutic effects. And the nitric oxide binding and inhibiting various cytochromes which can contribute to pathophysiological effects as well. Taken from [] with permission.
